HTR3C
Organism: Homo sapiens

Complexes listed under this subunit:
1. 5HTR3_complex: HTR3B, HTR3A, HTR3D, HTR3C [CellPhoneDB]
2. HTR3_complex: HTR3E, HTR3B, HTR3A, HTR3D, HTR3C [CellChatDB]
3. 5-hydroxytryptamine-3A/C receptor complex: HTR3A, HTR3C [ComplexPortal; PMID 14755292, 24528238, 17392525]